Caption: Canonical and alternative transsulfuration pathways. The canonical pathway, i.e. transulfuration of homocysteine to cysteine and then GSH synthesis, are shown by black lines; alternative pathways, leading to H2S release, are shown by red lines. The products of H2S releasing reactions, functioning as surrogate markers of H2S release are shown in green colour: Lanthionine reports on H2S from CBS reactions; Homolanthionine reports on H2S from CSE reactions; Pyruvate reports on intramitochondrial release by 3MST; Sulphates (SO42-) reports on H2S oxidation on the respiratory chain
Paper: The role of host defences in Covid 19 and treatments thereof. Maurizio Dattilo. Mol Med. 2020;26:90. PMC7522454, F1
Pathway figure: Canonical and alternative transsulfuration pathways
